Organism: Rattus norvegicus
Assembly: Heterodimer

Components:
- Rabggta (Geranylgeranyl transferase type-2 subunit alpha, UniProt Q08602), 1 copy
- Rabggtb (Geranylgeranyl transferase type-2 subunit beta, UniProt Q08603), 1 copy

EC: 2.5.1.60
Rhea reactions: RHEA:21240
PDB structures: 3pz1, 3pz2, 3pz3, 3dsw, 3dss, 3dsv, 3hxf, 3dst, 3c72, 3hxc, 3dsx, 3hxb, 3dsu, 3hxe, 3hxd
Evidence: physical interaction evidence used in manual assertion (ECO:0000353); wwpdb:1dce
References: PMID 12702202, PMID 18399557

Complex: Protein geranylgeranyltransferase type II complex
Complex Portal accession: CPX-2249
Also called: Geranylgeranyl transferase type-2 complex; Geranylgeranyl transferase type II complex; GGTase-II complex; GGTaseII complex; PGGT complex; PGGTase-II complex; RAS proteins geranylgeranyltransferase complex; Type II protein geranyl-geranyltransferase complex; Rab-protein geranylgeranyltransferase complex; Type 2 protein geranyl-geranyltransferase complex; component B complex; Rabggta-Rabggtb complex; Rabggta-Rabggtb heterodimer; PGTA-PGTB2 complex

Catalyzes the transfer of a 20-hydrocarbon geranyl-geranyl moiety from geranyl-geranyl pyrophosphate to a Rab protein having the C-terminal sequence -XXCC, -XCXC and -CCXX , where both cysteines may become modified. Requires both Zn2+ and Mg2+ for maximal activity. Associates with an accessory protein Rep (Rab escort protein).

Properties: Heterodimer, consisting of an alpha and a beta subunit.

Gene Ontology: zinc ion binding (GO:0008270); Rab geranylgeranyltransferase activity (GO:0004663); Rab-protein geranylgeranyltransferase complex (GO:0005968)